Organism: Homo sapiens
Source: PhosphoSitePlus regulatory sites

Modified sites with a known effect (3):
- Y6 phosphorylation: __MAKGFyISKSLGI | function: activity, induced; molecular association, regulation; receptor recycling, induced; intracellular localization; enzymatic activity, induced | process: cell motility, induced; cell adhesion, induced; cytoskeletal reorganization | protein binding: ARF6 (induced); ACTN1 (induced); IQGAP1 (induced) | note: Beta-1 integrin recycling to the cell surface, induce ARF6 activation; activation of the Src, FAK, and ERK kinases | PMID 23997214; 31040262
- S43 phosphorylation: EKNKNANsSPVASTT | function: molecular association, regulation | protein binding: 14-3-3 sigma (induced) | PMID 33109610
- T63 phosphorylation: TTNPASAtTLDQSKA | function: molecular association, regulation | protein binding: 14-3-3 sigma (induced) | PMID 33109610

Protein: ANPEP (alanyl aminopeptidase, membrane)
Protein type: EC 3.4.11.2; Membrane protein, integral; Other Amino Acids Metabolism - glutathione; Protease; Receptor, misc.
UniProt: P15144
